Reaction: S-adenosyl-L-methionine zwitterion (CHEBI:59789) + guanosine 5'-monophosphate(1-) residue (CHEBI:74269) => N(1)-methylguanosine 5'-monophosphate(1-) residue (CHEBI:73542) + S-adenosyl-L-homocysteine zwitterion (CHEBI:57856) + hydron (CHEBI:15378)

Mechanism proposal 1 (rating 3 of 3): The mechanism follows a general base catalysis. Asp169 deprotonates the N1 group of guanosine to allow it to nucleophilically attack the methyl group of AdoMet to yield the product.
Step 1. Asp169B abstracts a proton from the N1 position of guanine, enhancing its nucleophilicity towards the methyl group of S-adenosyl methionine.
Step 2. The active site is regenerated by the deprotonation of Asp169B.
Chemical components: inferred reaction step, overall product formed, bimolecular nucleophilic substitution, native state of enzyme regenerated, rate-determining step, cofactor used, overall reactant used, proton transfer
References: (PMID:16768442); (PMID:12773376); (PMID:14583191); (PMID:25626150)

Catalytic residues:
- Pro89 (Pro89 in PDB 1uam chain A, CATH 3.40.1280.10): increase nucleophilicity, steric role
- Glu116 (Glu116 in PDB 1uam chain A, CATH 3.40.1280.10): electrostatic stabiliser, hydrogen bond acceptor
- Arg154 (Arg154 in PDB 1uam chain A, CATH 3.40.1280.10): activator, electrostatic stabiliser, hydrogen bond donor
- Asp169 (Asp169 in PDB 1uam chain A): activator, hydrogen bond acceptor, hydrogen bond donor, increase nucleophilicity, proton acceptor, proton donor

The enzyme is tRNA-(m1-G37)-methyl transferase (EC 2.1.1.228), M-CSA entry 332. Reference protein: trmD (P43912) of Haemophilus influenzae (strain ATCC 51907 / DSM 11121 / KW20 / Rd).
In transfer RNA many different modified nucleosides are found, especially in the anticodon region. tRNA (guanine (N1))-methyltransferase (TrmD) is one of several nucleases operating together with the tRNA-modifying enzymes before the formation of the mature tRNA. TrmD catalyses the S-adenosyl-methionine(AdoMet) dependent It methlyation of guanosine(G) to N1-methylguanine (1-methylguanosine (m1G)) at position 37 of tRNAs that read CUN (leucine), CCN(proline), and CGG (arginine) codons. The presence of m1G improves the cellular growth rate and the polypeptide steptime and also prevents the tRNA from shifting the reading frame.
